# beta-amyrin,[reduced NADPH---hemoprotein reductase]:oxygen oxidoreductase (hydroxylating)
KEGG reaction R09817

[Equation]
beta-Amyrin + 2 [Reduced NADPH---hemoprotein reductase] + 2 Oxygen <=> 11-Oxo-beta-amyrin + 3 H2O + 2 [Oxidized NADPH---hemoprotein reductase]

[Compounds]
- H2O (C00001, H2O)
- Oxygen (C00007, O2)
- [Reduced NADPH---hemoprotein reductase] (C03024)
- [Oxidized NADPH---hemoprotein reductase] (C03161)
- beta-Amyrin (C08616, C30H50O)
- 11-Oxo-beta-amyrin (C19943, C30H48O2)

[Substrate-product pairs]
- beta-Amyrin / 11-Oxo-beta-amyrin (RC02664)

[Enzymes]
- beta-amyrin 11-oxidase (EC 1.14.14.152)
- Transferred to 1.14.14.152 (EC 1.14.13.134)

[Orthologs]
- beta-amyrin 11-oxidase (CYP88D6, K17875)

[Comment]
- two-step reaction (see R09815+R09816)

[Cross-references]
- RHEA: 31714
